Pathway figure: Properties and Mechanisms of Flavin-Dependent Monooxygenases and Their Applications in Natural Product Synthesis
Paper: Properties and Mechanisms of Flavin-Dependent Monooxygenases and Their Applications in Natural Product Synthesis. Yaming Deng, et al. Int J Mol Sci. 2022 Mar;23(5):2622. PMC8910399, SF7

Caption: Biosynthetic Pathway for the Transformation of 14 to 19 Involving Multiple Oxidation Steps.
